A mathematical model (Eukaryota)

Compartments: cell (size 1)

Species
- APC: fixed
- APCP: initial 0.671627
- BCKI: initial 0
- Cdc14
- Cdc20A: initial 0.660587
- Cdc20i: initial 0.0185535
- Cdc20T
- Cdc25P
- Cdh1: initial 0.999236
- Cdh1i: fixed
- CKI: initial 0.295408
- CKIT
- CycA: initial 0.00994045
- CycAT
- CycB: initial 0.166841
- CycBT
- CycD
- CycE: initial 0.0776051
- CycET
- Mass: initial 1.17422
- pB: initial 0.00981487
- pBCKI: initial 0
- preMPF
- TFB
- TFE
- TFI
- TriA: initial 0.0171538
- TriB
- TriE: initial 0.311726
- Wee1

Reactions
1. Mass accumulation: (nothing) => Mass
   rate = Mass_Action_0(mu * Mass * (1 - Mass / MaxMass))
2. Synthesis of MPF: (nothing) => CycB
   rate = Vsb
3. Deg. of MPF: CycB => (nothing)
   rate = Mass_Action_1(Vdb, CycB)
4. activation of MPF from pB by Cdc25: pB => CycB
   rate = Mass_Action_1(V25, pB)
5. inactivation of MPFby Wee1: CycB => pB
   rate = Mass_Action_1(Vwee, CycB)
6. assoc. of MPF with CKI: CycB + CKI => BCKI
   rate = Mass_Action_2(kassb, CycB, CKI)
7. dissoc1: BCKI => CycB + CKI
   rate = Mass_Action_1(kdissb, BCKI)
8. deg. of pB: pB => (nothing)
   rate = Mass_Action_1(Vdb, pB)
9. assoc. of pB with CKI: pB + CKI => pBCKI
   rate = Mass_Action_2(kassb, pB, CKI)
10. dissoc2: pBCKI => pB + CKI
   rate = Mass_Action_1(kdissb, pBCKI)
11. Cdc25 action: pBCKI => BCKI
   rate = Mass_Action_1(V25, pBCKI)
12. Wee1 action: BCKI => pBCKI
   rate = Mass_Action_1(Vwee, BCKI)
13. Deg. of CycB moeity  in BCKI: BCKI => CKI
   rate = Mass_Action_1(Vdb, BCKI)
14. Deg. of CKI moeity in BCKI: BCKI => CycB
   rate = Mass_Action_1(Vdi, BCKI)
15. Deg. of pB moeity in pBCKI: pBCKI => CKI
   rate = Mass_Action_1(Vdb, pBCKI)
16. Deg. of CKI moeity in pBCKI: pBCKI => pB
   rate = Mass_Action_1(Vdi, pBCKI)
17. Synthesis of CKI: (nothing) => CKI
   rate = Vsi
18. Deg. of CKI: CKI => (nothing)
   rate = Mass_Action_1(Vdi, CKI)
19. Assoc. of CKI with CycA: CKI + CycA => TriA
   rate = Mass_Action_2(kassa, CKI, CycA)
20. dissoc3: TriA => CKI + CycA
   rate = Mass_Action_1(kdissa, TriA)
21. Deg. of CKI moeity in TriA: TriA => CycA
   rate = Mass_Action_1(Vdi, TriA)
22. Deg. of CycA moeity in TriA: TriA => CKI
   rate = Mass_Action_1(Vda, TriA)
23. Assoc. of CKI with CycE: CKI + CycE => TriE
   rate = Mass_Action_2(kasse, CKI, CycE)
24. dissoc4: TriE => CKI + CycE
   rate = Mass_Action_1(kdisse, TriE)
25. Deg. of CKI moeity in TriE: TriE => CycE
   rate = Mass_Action_1(Vdi, TriE)
26. Deg. of CycE moeity in TriE: TriE => CKI
   rate = Mass_Action_1(Vde, TriE)
27. Synthesis of CycA by TFE: (nothing) => CycA
   rate = Vsa
28. Deg. of CycA: CycA => (nothing)
   rate = Mass_Action_1(Vda, CycA)
29. Synthesis of CycE by TFE: (nothing) => CycE
   rate = Vse
30. Deg. of CycE: CycE => (nothing)
   rate = Mass_Action_1(Vde, CycE)
31. activation of APCP: APC => APCP
   modifier: CycB (raises the rate)
   rate = MichaelisMenten(CycB, Jaie, kaie, APC)
32. inactivation1: APCP => APC
   rate = MichaelisMenten(1, Jiie, kiie, APCP)
33. Synthesis of Cdc20i: (nothing) => Cdc20i
   modifier: CycB (raises the rate)
   rate = Mass_Action_0(ks20a + ks20b * CycB^n20 / (J20^n20 + CycB^n20))
34. Deg. of Cdc20i: Cdc20i => (nothing)
   rate = Mass_Action_1(kd20, Cdc20i)
35. activation of Cdc20i: Cdc20i => Cdc20A
   modifier: APCP (raises the rate)
   rate = MichaelisMenten(APCP, Ja20, ka20, Cdc20i)
36. inactivation2: Cdc20A => Cdc20i
   rate = MichaelisMenten(1, Ji20, ki20, Cdc20A)
37. degradation: Cdc20A => (nothing)
   rate = Mass_Action_1(kd20, Cdc20A)
38. activation of Cdh1: Cdh1i => Cdh1
   rate = MichaelisMenten(Vah1, Jah1, 1, Cdh1i)
39. inactivation  of Cdh1: Cdh1 => Cdh1i
   rate = MichaelisMenten(Vih1, Jih1, 1, Cdh1)

Rules and equations
- preMPF = pB + pBCKI
- TriB = BCKI + pBCKI
- CycBT = CycB + pB + BCKI + pBCKI
- CycAT = CycA + TriA
- CycET = CycE + TriE
- CycD = CycD0 * Mass
- CKIT = CKI + BCKI + pBCKI + TriA + TriE
- Cdc20T = Cdc20i + Cdc20A
- Cdc14 = Cdc20A
- Wee1 = GK(kaweea + kaweeb * Cdc14, kiweea + kiweeb * CycB, Jawee, Jiwee)
- Vwee = kweea + kweeb * Wee1
- Cdc25P = GK(ka25a + ka25b * CycB, ki25a + ki25b * Cdc14, Ja25, Ji25)
- V25 = k25a + k25b * Cdc25P
- TFB = GK(kafb * CycB, kifb, Jafb, Jifb)
- Vatf = katf + katfa * CycA + katfe * CycE + katfd * CycD
- Vitf = kitf + kitfa * CycA + kitfb * CycB
- TFE = GK(Vatf, Vitf, Jatf, Jitf)
- Vsb = (ksba + ksbb * TFB) * Mass
- Vsa = (ksaa + ksab * TFE) * Mass
- Vse = (ksea + kseb * TFE) * Mass
- Vah1 = kah1a + kah1b * Cdc14
- Vih1 = kih1 + kih1a * CycA + kih1b * CycB + kih1e * CycE + kih1d * CycD
- Vdb = kdb + kdbh * Cdh1 + kdbc * Cdc20A
- Vda = kdaa + (kdab + kdac) * Cdc20A + kdac * Cdc20i
- Vde = kde + kdee * CycE + kdea * CycA + kdeb * CycB
- TFI = GK(kafi * Cdc14, kifi + kifib * CycB, Jafi, Jifi)
- Vsi = ksia + ksib * TFI
- Vdi = (kdi + kdia * CycA + kdib * CycB + kdie * CycE + kdid * CycD) / (1 + k14di * Cdc14)
- APC = APCT - APCP
- Cdh1i = Cdh1T - Cdh1

Functions
- BB(A1, A2, A3, A4) = A2 - A1 + A3 * A2 + A4 * A1
- GK(A1, A2, A3, A4) = 2 * A4 * A1 / (A2 - A1 + A3 * A2 + A4 * A1 + sqrt((A2 - A1 + A3 * A2 + A4 * A1)^2 - 4 * (A2 - A1) * A4 * A1))
- MichaelisMenten(M1, J1, k1, S1) = k1 * S1 * M1 / (J1 + S1)
- Mass_Action_2(k1, S1, S2) = k1 * S1 * S2
- Mass_Action_1(k1, S1) = k1 * S1
- Mass_Action_0(k1) = k1

Parameters
APCT = 1; Cdh1T = 1; CycD0 = 0.05; J20 = 1; Ja20 = 0.005; Ja25 = 0.1; Jafb = 0.1; Jafi = 88; Jah1 = 0.01; Jaie = 0.01; Jatf = 0.01; Jawee = 0.05
Ji20 = 0.005; Ji25 = 0.1; Jifb = 0.1; Jifi = 88; Jih1 = 0.01; Jiie = 0.01; Jitf = 0.01; Jiwee = 0.05; k14di = 0; k25b = 5; k25a = 0.01; ka20 = 0.5
ka25b = 1; ka25a = 0; kafb = 1; kafi = 88; kah1b = 3.5; kah1a = 0.18; kaie = 0.07; kassa = 25; kassb = 0; kasse = 50; katf = 0; katfa = 0.3
katfd = 3; katfe = 0.5; kaweeb = 0; kaweea = 0.3; kd20 = 0.15; kdab = 2; kdaa = 0.02; kdac = 0; kdb = 0.005; kdbc = 0.1; kdbh = 2; kde = 0.01
kdea = 0.5; kdeb = 0.5; kdee = 0.1; kdi = 0.8; kdia = 5; kdib = 5; kdid = 0; kdie = 5; kdissa = 1; kdissb = 0; kdisse = 1; KEZ = 0.2
ki20 = 0.25; ki25b = 0; ki25a = 0.3; kifb = 0.1; kifi = 88; kifib = 88; kih1 = 0; kih1a = 0.2; kih1b = 1; kih1d = 0; kih1e = 0.1; kiie = 0.18
kitf = 0.25; kitfa = 0.1; kitfb = 0.1; kiweeb = 1; kiweea = 0; ks20b = 0.15; ks20a = 0; ksab = 0.025; ksaa = 0; ksbb = 0.03; ksba = 0.01; kseb = 0.18
ksea = 0.01; ksib = 0; ksia = 1.8; kweeb = 0.2; kweea = 0.02; MaxMass = 10000; mu = 0.004951; n20 = 1

Events
- : when CycB - KEZ < 0, set Mass = 0.5 * Mass

This is Csikasz-Nagy2006 - Mammalian Cell Cycle model (BioModels BIOMD0000001044, file MODEL3897771820_url.xml).

Organism: Eukaryota
Publication: PMID 16581849

Analysis of a generic model of eukaryotic cell-cycle regulation. Csikász-Nagy A , Battogtokh D , Chen KC , Novák B , Tyson JJ Biophys. J. [2006 Jun],90(12 ):4361-79
PMID: 16581849
Abstract:
We propose a protein interaction network for the regulation of DNA synthesis and mitosis that emphasizes the universality of the regulatory system among eukaryotic cells. The idiosyncrasies of cell cycle regulation in particular organisms can be attributed, we claim, to specific settings of rate constants in the dynamic network of chemical reactions. The values of these rate constants are determined ultimately by the genetic makeup of an organism. To support these claims, we convert the reaction mechanism into a set of governing kinetic equations and provide parameter values (specific to budding yeast, fission yeast, frog eggs, and mammalian cells) that account for many curious features of cell cycle regulation in these organisms. Using one-parameter bifurcation diagrams, we show how overall cell growth drives progression through the cell cycle, how cell-size homeostasis can be achieved by two different strategies, and how mutations remodel bifurcation diagrams and create unusual cell-division phenotypes. The relation between gene dosage and phenotype can be summarized compactly in two-parameter bifurcation diagrams. Our approach provides a theoretical framework in which to understand both the universality and particularity of cell cycle regulation, and to construct, in modular fashion, increasingly complex models of the networks controlling cell growth and division.